Mast cell degranulation via MRGPRX2-mediated signaling via G-alpha-q (phospholipase c-activating, IP3, DAG) following activation by substance P (Human).
Organism: Homo sapiens
Type: Gene Ontology causal activity model
Gene products: GNAQ, MRGPRX2, PLCB3, TAC1

Activities in causal order:
1. neuropeptide activity, enabled by TAC1 [direct assay: PMID 34789875]
   occurs in: extracellular region [PMID 17655832]
   part of: positive regulation of mast cell degranulation [PMID 34789875]
   directly positively regulates (+) step 2 (MRGPRX2 mast cell secretagogue receptor activity) [direct assay: PMID 34789875]
2. mast cell secretagogue receptor activity, enabled by MRGPRX2 [direct assay: PMID 34789875]
   input: GNAQ [PMID 34789875]
   occurs in: plasma membrane [PMID 34789875]
   part of: phospholipase C-activating G protein-coupled receptor signaling pathway (part of mast cell degranulation) [PMID 34789875]
   directly positively regulates (+) step 3 (GNAQ G protein activity) [direct assay: PMID 37591889]
3. G protein activity, enabled by GNAQ [direct assay: PMID 37991948]
   occurs in: plasma membrane [PMID 19001095]
   part of: phospholipase C-activating G protein-coupled receptor signaling pathway (part of mast cell degranulation) [PMID 37991948]
   directly positively regulates (+) step 4 (PLCB3 phosphatidylinositol-4,5-bisphosphate phospholipase C activity) [direct assay: PMID 37991948]
4. phosphatidylinositol-4,5-bisphosphate phospholipase C activity, enabled by PLCB3 [direct assay: PMID 9188725]
   occurs in: cytoplasm [PMID 29122926]
   output: 1D-myo-inositol 1,4,5-trisphosphate(6-) [PMID 9188725]; 1,2-diacyl-sn-glycerol [PMID 9188725]
   part of: phospholipase C-activating G protein-coupled receptor signaling pathway [PMID 20966218]